Putative NF-Induced Signal Transduction Pathways.(A) Pathway proposed by .(B) Pathway proposed by
A Nonsymbiotic Root Hair Tip Growth Phenotype in NORK-Mutated Legumes: Implications for Nodulation Factor–Induced Signaling and Formation of a Multifaceted Root Hair Pocket for Bacteria. John J. Esseling, et al. Plant Cell. 2004 Apr;16(4):933-944. PMC412867, F11

Putative NF-Induced Signal Transduction Pathways.(A) Pathway proposed by .(B) Pathway proposed by . The difference between these two pathways is the positioning of Ca2+ spiking between DMI1-DMI2 and DMI3, and the combination of Has and root hair branching into RHD.(C) New pathway, in which our results are integrated into the already published results. From our results, we can conclude that DMI2/NORK, DMI1, DMI3, and its downstream ProMtENOD11:GUS expression are not required for the early NF-induced morphological responses. Therefore, we propose that very soon after NF perception via LysM proteins and before DMI2/NORK, DMI1, and DMI3, the pathway forms a split. One part, including the rapid NF-induced Ca2+ influx, branches off to root hair reorientation/Has and RHD, and the other part via DMI2/NORK to ProMtENOD11:GUS expression. Because we only used ProMtENOD11:GUS as a NF reporter gene, we can only make a statement about this gene, and we do not want to exclude the possibility that in DMI2/NORK mutants other NF-induced genes are expressed.

Possible Homo sapiens genes, matched automatically to the figure's text: SPECC1, HAS1, RHD, SNRPB
